Type: protein
Organism: Homo sapiens

Curated causal relations that act on it:
KRAS (GTPase KRas) up-regulates [this protein] (indirect).
  Evidence (PMID 16337592; Homo sapiens): Mink is activated after ras induction via a mechanism involving reactive oxygen species and mediates stimulation of the stress-activated protein kinase p38 mapk downstream of the raf/erk pathway.

Regulated entity: MINK1
Identifier: Q8N4C8
Protein name: Misshapen-like kinase 1